A lipid-related gene of Rattus norvegicus (LIPID MAPS Proteome Database).

Summary: regulatory factor that leads to the sexual dimorphic induction of CYP2B1 gene [RGD, Feb 2006]
Similarity: Belongs to the nuclear hormone receptor family
Similarity: Contains nuclear receptor DNA-binding domain
Reactome pathways: Gene Expression; Generic Transcription Pathway; Nuclear Receptor transcription pathway
GO function: RNA polymerase II regulatory region sequence-specific DNA binding (IEA); RNA polymerase II transcription regulatory region sequence-specific DNA binding transcription factor activity involved in positive regulation of transcription (IEA); steroid hormone receptor activity (IEA); thyroid hormone receptor activity (IEA); zinc ion binding (IEA)
GO process: negative regulation of transcription, DNA-templated (IEA)
GO component: cytosol (IEA); nucleus (IEA)
Domains: Nuclear hormone receptor, ligand-binding; Nuclear hormone receptor, ligand-binding, core; Steroid hormone receptor; Thyroid hormone receptor; Zinc finger, NHR/GATA-type; Zinc finger, nuclear hormone receptor-type

The entry described above is Nr1i3, nuclear receptor subfamily 1, group I, member 3 (Rattus norvegicus).